Phosphoglycolate phosphatase (gph, b3385, UniProt P32662); also called PGP, PGPase

Organism: Escherichia coli K-12 MG1655
EC: 3.1.3.18
Location: Cytoplasmic
General function: Involved in catalytic activity
Specific function: Specifically catalyzes the dephosphorylation of 2- phosphoglycolate. Is involved in the dissimilation of the intracellular 2-phosphoglycolate formed during the DNA repair of 3'-phosphoglycolate ends, a major class of DNA lesions induced by oxidative stress

Pathways
Glyoxylate and dicarboxylate metabolism (ec00630); Metabolic pathways (eco01100)

Metabolites
Glycolate; Glycolic acid; Inorganic phosphate; Phosphate; Phosphoglycolic acid; Water

Gene Ontology
Function: catalytic activity; hydrolase activity; hydrolase activity, acting on ester bonds; phosphatase activity; phosphoglycolate phosphatase activity; phosphoric ester hydrolase activity
Process: metabolic process

References
PMID 9278503, PMID 16738553, PMID 7603433, PMID 10572959, PMID 13129953